Left side:
- 5-O-farnesylcyclopolic acid: CHEBI:232450; formula C26H36O6, charge 0; SMILES COc1c(C)c(OC/C=C(\C)CC/C=C(\C)CCC=C(C)C)c(CO)c2c1C(=O)OC2O
- H2O [water]: CHEBI:15377; formula H2O, charge 0; SMILES O
Right side:
- 11'-O-desmethylfendlerol: CHEBI:232452; formula C26H38O7, charge 0; SMILES COc1c(C)c(OC[C@@H]2[C@@]3(C)CCCC(C)(C)[C@@H]3CC[C@@]2(C)O)c(CO)c2c1C(=O)OC2O
Reaction SMILES (left to right): COC1=C2C(=O)OC(O)C2=C(CO)C(OC/C=C(\C)CC/C=C(\C)CCC=C(C)C)=C1C.[H]O[H]>>COC1=C2C(=O)OC(O)C2=C(CO)C(OC[C@@H]2[C@@]3(C)CCCC(C)(C)[C@@H]3CC[C@@]2(C)O)=C1C
Status: approved, chemically balanced.

Enzymes curated in Swiss-Prot (1 proteins, 1 organisms):
- Annulohypoxylon moriforme (Filamentous fungus) (Hypoxylon moriforme): mfmH, Pyr4-family terpene cyclase mfmH (P0DY23; physiological direction left-to-right; experimental; PMID:38404388)

Literature: PMID:38404388

These participants make up RHEA:82679: 5-O-farnesylcyclopolic acid + H2O = 11'-O-desmethylfendlerol
